Organism: Caenorhabditis elegans

Components:
- sorf-2 (Suppressor of organelle fusion 2, UniProt Q10122)
- sorf-1 (Suppressor of organelle fusion 1, UniProt Q23533)

Evidence: biological system reconstruction evidence based on inference from background scientific knowledge used in manual assertion (ECO:0005547)

Complex: Sorf-1-Sorf-2 complex
Complex Portal accession: CPX-1059
Also called: WDR-81-WDR-91 complex

Endosomal trafficking complex. The complex acts in conjunction with rab switching proteins to negatively regulate the levels of phosphatidylinositol 3-phosphate (PtdIns3P) to allow for the conversion of early endosomes into late endosomes. In addition, the complex recruits bec-1 to suppress phosphatidylinositol 3-kinase (PI3K) activity in order to negatively regulate endosomal PtdIns3P.

Gene Ontology: early endosome lumen (GO:0031905); late endosome lumen (GO:0031906); endosomal transport (GO:0016197)